SynGO synapse annotation of Iqsec2
Organism: Mus musculus
Type: Gene Ontology causal activity model
Rationale: Fig9 shows quantitative immuno-EM for BRAG1 in mouse hippocampus. The most gold particles are detected directly adjacent (within 30 nm, is about the size of the primary and secondary antibody combined) to the post-synaptic membrane with little particles detected at the presynaptic side. 25/10/2017 Pim - IQSEC2; BRAG1; IQ-ArfGEF binds PSD-95 a marker of the PSD.. Experimental description: M&M: "For post-embedding immunostaining, mice were perfused... "

Annotated activities:
1. activity of Iqsec2 [cell fractionation, cell-based assay, confocal microscopy, direct assay, electron microscopy, immunodetection assay, over expression analysis, qualitative western immunoblotting: PMID 18164504]
   occurs in: postsynaptic density membrane (part of cerebellum) [PMID 18164504]

2. activity of Iqsec2 [cell fractionation, cell-based assay, confocal microscopy, direct assay, electron microscopy, immunodetection assay, over expression analysis, qualitative western immunoblotting: PMID 18164504]
   occurs in: postsynaptic density membrane (part of hippocampal formation) [PMID 18164504]

Gene products: Iqsec2